Text mining of the figure suggests these Homo sapiens genes: PNP, PNPO, TEF, CLOCK, DBP, HLF

Caption: Enzymes and Transporters Involved in Mammalian CNS PLP Synthesis and Homeostasis and Known Human Genetic Vitamin-B6-Dependent EpilepsiesPyridoxal 5′-phosphate (PLP); pyridoxamine 5′-phosphate (PMP); pyridoxal (PL); pyridoxine (PN); pyridoxine 5′-phosphate (PNP); pyridoxine-5′-β-D-glucoside (PNG); intestinal phosphatases (IP); transporter (identity unknown; T1); pyridoxal kinase (PK); pyridox(am)ine 5′-phosphate oxidase (PNPO); tissue non-specific alkaline phosphatase (TNSALP); pyridoxal-phosphatase (PLPase); aldehyde oxidase (Mo cofactor)/β-NAD dehydrogenase (AOX/DH). (1) PNPO is controlled by feedback inhibition from PLP. (2) PLP functions as a co-factor, forming Schiff bases with the ε-amino group of lysine residues of proteins. (3) PLP can be formed by recycling the cofactor from degraded enzymes (salvage pathway). (4) PLP levels are maintained, in part, by circadian-clock-controlled transcription factors with PAR bZip transcription factors (DBP, HLF, and TEF) targeting PK. (5) PNPO mutations cause a B6-dependent epilepsy disorder. (6) Disorders resulting in accumulation of L-Δ1-pyrroline-5-carboxylic acid (P5C) and Δ1-piperideine-6-carboxylic acid (P6C) (hyperprolinaemia type II and pyridoxine-dependent epilepsy due to mutations in ALDH4A1 and ALDH7A1, respectively) cause decreases in bioavailable PLP as do reactions with exogenous small molecules.
Paper: Mutations in PROSC Disrupt Cellular Pyridoxal Phosphate Homeostasis and Cause Vitamin-B6-Dependent Epilepsy. Niklas Darin, et al. Am J Hum Genet. 2016 Dec 1;99(6):1325-1337. PMC5142116, Figure 1
Pathway figure: Mutations in PROSC Disrupt Cellular Pyridoxal Phosphate Homeostasis and Cause Vitamin-B6-Dependent Epilepsy.
